# XLF mutation
KEGG variant 79840v1, Homo sapiens
Type: Loss of function
Gene: NHEJ1  non-homologous end-joining factor 1 isoform 1

Variations:
  mutations; OmimVar: 611290

Networks:
  Double-strand break repair (nt06506)

Diseases:
  Severe combined immunodeficiency with microcephaly, growth retardation, and sensitivity to ionizing radiation (H00924)

References:
  Buck D et al. Cernunnos, a novel nonhomologous end-joining factor, is mutated in human immunodeficiency with microcephaly. Cell 124:287-99 (2006) doi:10.1016/j.cell.2005.12.030
